Organism: Pseudomonas aeruginosa PAO1
Location: Cytoplasmic
General function: protein secretion by the type III secretion system, pathogenesis

Gene Ontology
Process: protein secretion by the type III secretion system; pathogenesis

Protein: type III export protein PscG (pscG, PA1720)